Reaction: NADH (MNXM10) + L-arabinono-1,4-lactone (MNXM1674) + H(+) (MNXM1) = alpha-L-arabinofuranose (MNXM735718) + NAD(+) (MNXM8)
Mass and charge balanced.
Compounds:
- NADH (MNXM10; chebi:57945), C21H27N7O14P2, charge -2, SMILES NC(=O)C1=CN([C@@H]2O[C@H](COP(=O)([O-])OP(=O)([O-])OC[C@H]3O[C@@H](N4C=NC5=C4N=CN=C5N)[C@H](O)[C@@H]3O)[C@@H](O)[C@H]2O)C=CC1
- L-arabinono-1,4-lactone (MNXM1674; chebi:17100), C5H8O5, charge 0, SMILES O=C1O[C@@H](CO)[C@H](O)[C@H]1O
- H(+) (MNXM1; mnx:PROTON), H, charge 1, SMILES [H+]
- alpha-L-arabinofuranose (MNXM735718; chebi:28772), C5H10O5, charge 0, SMILES OC[C@@H]1O[C@@H](O)[C@H](O)[C@H]1O
- NAD(+) (MNXM8; chebi:57540), C21H26N7O14P2, charge -1, SMILES NC(=O)C1=CC=C[N+]([C@@H]2O[C@H](COP(=O)([O-])OP(=O)([O-])OC[C@H]3O[C@@H](N4C=NC5=C4N=CN=C5N)[C@H](O)[C@@H]3O)[C@@H](O)[C@H]2O)=C1

The same reaction in each source database:
- ModelSEED: NAD + alpha-L-Arabinose = NADH + H+ + L-Arabinono-1,4-lactone

Names: L-Arabinose:NAD+ 1-oxidoreductase; L-arabinose 1-dehydrogenase; L-arabinose:NAD+ 1-oxidoreductase; R01757
EC numbers: 1.1.1.46 (L-arabinose 1-dehydrogenase)
Source identifiers: ModelSEED rxn15237
MetaNetX MNXR173231
